Glucose
Oryctolagus cuniculus, Comparative Toxicogenomics Database, MeSH D005947

Interactions in context:
- Glucose promotes the reaction [Particulate Matter results in increased expression of CCL2 mRNA] (PMID 19505525)
- Glucose promotes the reaction [Particulate Matter results in increased expression of IL1B mRNA] (PMID 19505525)
- Glucose promotes the reaction [Particulate Matter results in increased activity of MMP9 protein] (PMID 19505525)
- [Glucose co-treated with Adenosine Monophosphate] promotes the reaction [Caffeine inhibits the reaction [[PYGM protein results in increased reduction of sodium arsenate] which results in increased chemical synthesis of arsenite]] (PMID 17693424)
- Glucose inhibits the reaction [[PYGM protein results in increased reduction of sodium arsenate] which results in increased chemical synthesis of arsenite] (PMID 17693424)
- Glucose promotes the reaction [Bay W1807 inhibits the reaction [[PYGM protein results in increased reduction of sodium arsenate] which results in increased chemical synthesis of arsenite]] (PMID 17693424)
- Glucose promotes the reaction [Caffeine inhibits the reaction [[PYGM protein results in increased reduction of sodium arsenate] which results in increased chemical synthesis of arsenite]] (PMID 17693424)
- Glucose promotes the reaction [CP 320626 inhibits the reaction [[PYGM protein results in increased reduction of sodium arsenate] which results in increased chemical synthesis of arsenite]] (PMID 17693424)
- Glucose results in increased susceptibility to [alvocidib inhibits the reaction [[PYGM protein results in increased reduction of sodium arsenate] which results in increased chemical synthesis of arsenite]] (PMID 17693424)
- Glucose inhibits the reaction [SLC2A5 protein results in increased transport of Fructose] (PMID 7980458)
- SLC5A1 protein results in increased transport of Glucose (PMID 10945831)
- Sodium deficiency inhibits the reaction [SLC5A1 protein results in increased transport of Glucose] (PMID 10945831)
- Glucose promotes the reaction [Particulate Matter results in increased expression of TNF mRNA] (PMID 19505525)
